an acyl-[acp domain within a fatty acid synthase] (cpd48578) in ModelSEED biochemistry

formula C17H29N3O9PR3S, charge 0; SMILES *CCC(=O)SCCNC(=O)CCNC(=O)[C@H](O)C(C)(C)COP(=O)([O-])OC[C@H]([NH2+]*)C(*)=O

MetaCyc Acyl-TYPE-I-FAS-ACPs

Consumed in:
- NADP + an acyl-[acp domain within a fatty acid synthase] <=> NADPH + H+ + a trans-2,3-dehydroacyl-[acp domain within a fatty acid synthase] (rxn57452)
- H+ + Malonyl-CoA + an acyl-[acp domain within a fatty acid synthase] <=> CoA + CO2 (rxn57733)